Pathway figure: The BCR-ABL/NFKB signal transduction network: a long lasting relationship in Philadelphia positive Leukemias
Paper: The BCR-ABL/NF-κB signal transduction network: a long lasting relationship in Philadelphia positive Leukemias. Giovanna Carrà, et al. Oncotarget. 2016 Oct 4;7(40):66287-66298. PMC5323234, F4
Text mining of the figure suggests these Homo sapiens genes: IKBKG, IKBKB, PSMA1, PSMA2, PSMA3, PSMA4, PSMA5, PSMA6, PSMA7, PSMA8, PSMB1, PSMB10, PSMB2, PSMB3, PSMB4, PSMB5, PSMB6, PSMB7, PSMB8, PSMB9, PSMC1, PSMC2, PSMC3, PSMC4, PSMC5, PSMC6, PSMD1, PSMD10, PSMD11, PSMD12, PSMD13, PSMD14, PSMD2, PSMD3, PSMD4, PSMD5, PSMD6, PSMD7, PSMD8, PSMD9, PSME1, PSME2, PSME3, PSMF1, SEM1, USP5, RELA, CD40, ARHGEF7, ASCC1, H3P40

Caption: This Figure reports those drugs that have been shown to modulate NF-κB in Ph+ leukemias. In particular, NF-κB signaling can be modulated by IKK inhibitors (such as PS1145, BAY11-67082, AS602868), proteasome inhibitors (Bortezomid) or with drugs able to act at the transcriptional level (alantolactone, parthenolide).
